Choline O-acetyltransferase (gene CHAT, UniProt P13222, HMDBP12363); also called CHOACTase, ChAT, Choline acetylase

Organism: Sus scrofa
EC: 2.3.1.6
Specific function: Catalyzes the reversible synthesis of acetylcholine (ACh) from acetyl CoA and choline at cholinergic synapses.
Domains: Carn_acyltransf (PF00755)

Reactions
reaction R01023 (experimental data)

Pathways
Cholinergic synapse (map04725); Glycerophospholipid metabolism (map00564)

Associated metabolites
Acetyl CoA

Gene Ontology
Biological process: neurotransmitter biosynthetic process
Molecular function: choline O-acetyltransferase activity

References
PMID 3480542, PMID 2713713, PMID 8515278, PMID 3794697